Reactions and enzymes of one metabolic pathway
- undecaprenyl-phosphate galactose phosphotransferase (EC 2.7.8.6): UDP-alpha-D-galactose + undecaprenyl phosphate = UMP + alpha-D-galactosyl-diphosphoundecaprenol
   note: natural substrates
   ids: KEGG R01535; MetaCyc 2.7.8.6-RXN; BRENDA BR48094
-  (EC 2.4.1): UDP-alpha-D-glucose + alpha-D-Gal-PP-Und = beta-D-Glc-(1rarr3)-alpha-D-Gal-PP-Und + UDP + H+
   note: natural substrates
   ids: MetaCyc RXN-21322
-  (EC 2.4.1): UDP-alpha-D-glucose + beta-D-Glc-(1rarr3)-alpha-D-Gal-PP-Und = beta-D-Glc-(1rarr4)-beta-D-Glc-(1rarr3)-alpha-D-Gal-diphosphoundecaprenol + UDP + H+
   note: natural substrates
   ids: MetaCyc RXN-21323
-  (EC 2.4.1): UDP-alpha-D-glucose + 6-O-acetyl-beta-D-Glc-(1rarr4)-beta-D-Glc-(1rarr3)-alpha-D-Gal-PP-Und = D-Glc-(1rarr4)-6-O-acetyl-beta-D-Glc-(1rarr4)-beta-D-Glc-(1rarr3)-alpha-D-Gal-PP-Und + UDP + H+
   note: natural substrates
   ids: MetaCyc RXN-21325
-  (EC 2.4.1): UDP-alpha-D-glucose + D-Glc-(1rarr4)-6-O-acetyl-beta-D-Glc-(1rarr4)-beta-D-Glc-(1rarr3)-alpha-D-Gal-PP-Und = beta-D-Glc-(1rarr6)-beta-D-Glc-(1rarr4)-6-O-acetyl-beta-D-Glc-(1rarr4)-beta-D-Glc-(1rarr3)-alpha-D-Gal-diphosphoundecaprenol + UDP + H+
   note: natural substrates
   ids: MetaCyc RXN-21326
-  (EC 2.4.1): UDP-alpha-D-glucose + beta-D-Glc-(1rarr6)-beta-D-Glc-(1rarr4)-6-O-acetyl-beta-D-Glc-(1rarr4)-beta-D-Glc-(1rarr3)-alpha-D-Gal-diphosphoundecaprenol = beta-D-Glc-(1rarr6)-beta-D-Glc-(1rarr6)-beta-D-Glc-(1rarr4)-6-O-acetyl-beta-D-Glc-(1rarr4)-beta-D-Glc-(1rarr3)-alpha-D-Gal-PP-Und + UDP + H+
   note: natural substrates
   ids: MetaCyc RXN-21327
-  (EC 2.4.1): UDP-alpha-D-glucose + beta-D-Glc-(1rarr6)-beta-D-Glc-(1rarr6)-beta-D-Glc-(1rarr4)-6-O-acetyl-beta-D-Glc-(1rarr4)-beta-D-Glc-(1rarr3)-alpha-D-Gal-PP-Und = beta-D-Glc-(1rarr3)-beta-D-Glc-(1rarr6)-beta-D-Glc-(1rarr6)-beta-D-Glc-(1rarr4)-6-O-acetyl-beta-D-Glc-(1rarr4)-beta-D-Glc-(1rarr3)-alpha-D-Gal-PP-Und + UDP + H+
   note: natural substrates
   ids: MetaCyc RXN-21328
-  (EC 2.4.1): UDP-alpha-D-glucose + 6-O-succinoyl-beta-D-Glc-(1rarr3)-beta-D-Glc-(1rarr6)-beta-D-Glc-(1rarr6)-beta-D-Glc-(1rarr4)-6-O-acetyl-beta-D-Glc-(1rarr4)-beta-D-Glc-(1rarr3)-alpha-D-Gal-PP-Und = beta-D-Glc-(1rarr3)-6-O-succinoyl-beta-D-Glc-(1rarr3)-beta-D-Glc-(1rarr6)-beta-D-Glc-(1rarr6)-beta-D-Glc-(1rarr4)-6-O-acetyl-beta-D-Glc-(1rarr4)-beta-D-Glc-(1rarr3)-alpha-D-Gal-PP-Und + UDP + H+
   note: natural substrates
   ids: MetaCyc RXN-21330
-  (EC 2.3.1): beta-D-Glc-(1rarr4)-beta-D-Glc-(1rarr3)-alpha-D-Gal-diphosphoundecaprenol + acetyl-CoA = 6-O-acetyl-beta-D-Glc-(1rarr4)-beta-D-Glc-(1rarr3)-alpha-D-Gal-PP-Und + coenzyme A
   note: natural substrates
   ids: MetaCyc RXN-21324
- no enzyme assigned: beta-D-Glc-(1rarr3)-beta-D-Glc-(1rarr6)-beta-D-Glc-(1rarr6)-beta-D-Glc-(1rarr4)-6-O-acetyl-beta-D-Glc-(1rarr4)-beta-D-Glc-(1rarr3)-alpha-D-Gal-PP-Und + succinyl-CoA = 6-O-succinoyl-beta-D-Glc-(1rarr3)-beta-D-Glc-(1rarr6)-beta-D-Glc-(1rarr6)-beta-D-Glc-(1rarr4)-6-O-acetyl-beta-D-Glc-(1rarr4)-beta-D-Glc-(1rarr3)-alpha-D-Gal-PP-Und + coenzyme A
   note: natural substrates
   ids: MetaCyc RXN-21329
- no enzyme assigned: beta-D-Glc-(1rarr3)-6-O-succinoyl-beta-D-Glc-(1rarr3)-beta-D-Glc-(1rarr6)-beta-D-Glc-(1rarr6)-beta-D-Glc-(1rarr4)-6-O-acetyl-beta-D-Glc-(1rarr4)-beta-D-Glc-(1rarr3)-alpha-D-Gal-PP-Und + phosphoenolpyruvate = 4,6-pyruvoyl-beta-D-Glc-(1rarr3)-6-O-succinoyl-beta-D-Glc-(1rarr3)-beta-D-Glc-(1rarr6)-beta-D-Glc-(1rarr6)-beta-D-Glc-(1rarr4)-6-O-acetyl-beta-D-Glc-(1rarr4)-beta-D-Glc-(1rarr3)-alpha-D-Gal-PP-Und + phosphate
   note: natural substrates
   ids: MetaCyc RXN-21331
-  (EC 2.4.99): 4,6-pyruvoyl-beta-D-Glc-(1rarr3)-6-O-succinoyl-beta-D-Glc-(1rarr3)-beta-D-Glc-(1rarr6)-beta-D-Glc-(1rarr6)-beta-D-Glc-(1rarr4)-6-O-acetyl-beta-D-Glc-(1rarr4)-beta-D-Glc-(1rarr3)-alpha-D-Gal-PP-Und = succinoglycan + di-trans,octa-cis-undecaprenyl diphosphate + H+
   note: natural substrates
   ids: MetaCyc RXN-22295
- no enzyme assigned: 4,6-pyruvoyl-beta-D-Glc-(1rarr3)-6-O-succinoyl-beta-D-Glc-(1rarr3)-beta-D-Glc-(1rarr6)-beta-D-Glc-(1rarr6)-beta-D-Glc-(1rarr4)-6-O-acetyl-beta-D-Glc-(1rarr4)-beta-D-Glc-(1rarr3)-alpha-D-Gal-PP-Und + H+ = 4,6-pyruvoyl-beta-D-Glc-(1rarr3)-6-O-succinoyl-beta-D-Glc-(1rarr3)-beta-D-Glc-(1rarr6)-beta-D-Glc-(1rarr6)-beta-D-Glc-(1rarr4)-6-O-acetyl-beta-D-Glc-(1rarr4)-beta-D-Glc-(1rarr3)-alpha-D-Gal-PP-Und + H+
   note: natural substrates
   ids: MetaCyc RXN-22296
-  (EC 2.4.99): 4,6-pyruvoyl-beta-D-Glc-(1rarr3)-6-O-succinoyl-beta-D-Glc-(1rarr3)-beta-D-Glc-(1rarr6)-beta-D-Glc-(1rarr6)-beta-D-Glc-(1rarr4)-6-O-acetyl-beta-D-Glc-(1rarr4)-beta-D-Glc-(1rarr3)-alpha-D-Gal-PP-Und = succinoglycan dimer + di-trans,octa-cis-undecaprenyl diphosphate + H+
   note: natural substrates
   ids: MetaCyc RXN-22429
Gene names in square brackets are Swiss-Prot proteins with that EC number.

Pathway: succinoglycan biosynthesis (MetaCyc pathway; reactions matched in BKMS-react)